Pathway figure: Pathways by which BrdU impairs epithelial repair and induces persistent inflammation in the chronic NA injury model
Paper: Epithelial cell senescence impairs repair process and exacerbates inflammation after airway injury. Fang Zhou, et al. Respir Res. 2011;12(1):78-78. PMC3118351, Figure 10
Automatic matches of the figure's words to Homo sapiens gene names (unchecked): ATR, ATM, IL6

Caption: Pathways by which BrdU impairs epithelial repair and induces persistent inflammation in the chronic NA injury model. BrdU induces genotoxic stress, which activates the DNA damage response, thereby promoting premature senescence, which results in the growth arrest of epithelial cells. Genotoxic stress caused by BrdU also activates p38-MAPK pathways that trigger the production of pro-inflammatory cytokines/chemokines, which exacerbate inflammation. Which is necessary for p38-MAPK activation, the DNA damage response or cell cycle arrest (p21, etc.), has not been determined (broken arrows). Recent evidence indicates that pro-inflammatory cytokines (e.g., IL-6, IL-8) at least in part reinforce cell cycle arrest via the DNA damage response pathway [,], suggesting a positive feedback loop (dashed arrow) in which inflammation in turn promotes senescence.
